Biosynthesis of (2R,3S,3'S)-2-hydroxyastaxanthin in Paracoccus haeundaensis

Organism: Paracoccus haeundaensis (NCBI taxon 225362)
Biosynthetic class: terpene
Locus: AY957386.1
Annotation: completeness unknown, quality questionable.

Compounds
- (2R,3S,3'S)-2-hydroxyastaxanthin: C40H52O4, 596.3866 Da; SMILES C\C(\C=C\C=C(/C)\C=C\C1=C(C)C(=O)[C@@H](O)CC1(C)C)=C/C=C/C=C(\C)/C=C/C=C(\C)/C=C/C1=C(C)C(=O)[C@@H](O)CC1(C)C; database ids npatlas:NPA05089

Genes, in cluster order
- crtW (AAY28417.1): beta-carotene ketolase
- crtZ (AAY28418.1): beta-carotene hydroxylase
- crtY (AAY28419.1): lycopene cyclase. predicted role: biosynthetic; domains Lycopene_cycl
- crtI (AAY28420.1): phytoene desaturase. predicted role: biosynthetic, additional; domains DAO
- crtB (AAY28421.1): phytoene synthase. predicted role: biosynthetic; domains phytoene_synt
- crtE (AAY28422.1): geranylgeranyl diphosphate synthase. predicted role: biosynthetic, additional

References: PMID 16434154